Oxymetazoline
Canis lupus familiaris, Comparative Toxicogenomics Database, MeSH D010109

Effects on cell and tissue processes:
- Oxymetazoline results in increased vasoconstriction, in Carotid Artery, External (PMID 8938651)
